Ortholog: 8'-apo-carotenoid 13,14-cleaving dioxygenase
KEGG ortholog K21822
EC: 1.13.11.82

Functional classification:
* KEGG Orthology (KO) > Not Included in Pathway or Brite > Unclassified: metabolism > Enzymes with EC numbers
* Enzymes > 1. Oxidoreductases > 1.13  Acting on single donors with incorporation of molecular oxygen (oxygenases) > 1.13.11  With incorporation of two atoms of oxygen > 1.13.11.82  8'-apo-carotenoid 13,14-cleaving dioxygenase

References:
* Kim YS et al. Characterization of an apo-carotenoid 13,14-dioxygenase from Novosphingobium aromaticivorans that converts beta-apo-8'-carotenal to beta-apo-13-carotenone. Biotechnol Lett 34:1851-6 (2012) doi:10.1007/s10529-012-0969-5
